Alanine and Aspartate Metabolism in Shigella sonnei Ss046
Subsystem of iSSON_1240, a genome-scale metabolic model of Shigella sonnei Ss046. It holds 9 reactions and 12 genes.

reaction | equation | compartment | EC | gene rule | PMID
Alanine racemase | L-Alanine ⇌ D-Alanine | cytosol | 5.1.1.1 | dadX or alr | -
D-Amino acid dehydrogenase | D-Alanine + FAD + H2O → FADH2 + Ammonium + Pyruvate | cytosol | 1.4.99.1 | dadA | -
L-alanine transaminase | 2-Oxoglutarate + L-Alanine ⇌ L-Glutamate + Pyruvate | cytosol | 2.6.1.2 | SSON_2347 or SSON_2470 | -
Aspartate transaminase | 2-Oxoglutarate + L-Aspartate ⇌ L-Glutamate + Oxaloacetate | cytosol | 2.6.1.1 | aspC | -
L-asparaginase | L-Asparagine + H2O → L-Aspartate + Ammonium | periplasm | 3.5.1.38, 3.5.5.4, 3.5.1.1 | ansB | -
L-asparaginase | L-Asparagine + H2O → L-Aspartate + Ammonium | cytosol | 3.5.1.38, 3.5.5.4, 3.5.1.1 | ansA or ybiK | -
Asparagine synthase (glutamine-hydrolysing) | L-Aspartate + ATP + L-Glutamine + H2O → AMP + L-Asparagine + L-Glutamate + H+ + Diphosphate | cytosol | 6.3.5.4 | asnB | -
Asparagine synthetase | L-Aspartate + ATP + Ammonium → AMP + L-Asparagine + H+ + Diphosphate | cytosol | 6.3.1.1, 6.3.5.4 | asnA | -
L-aspartase | L-Aspartate → Fumarate + Ammonium | cytosol | 4.3.1.1 | aspA | -